MNXR162614: Uptake of rosuvastatin by enterocytes

Reaction: hydrogencarbonate [side 1] + Rosuvastatin [side 2] = hydrogencarbonate [side 2] + Rosuvastatin [side 1]
Mass and charge balanced. Transport between compartments.

The same reaction in each source database:
- BiGG RSVtu (Uptake of rosuvastatin by enterocytes): Bicarbonate [extracellular] + Rosuvastatin [cytosol] = Bicarbonate [cytosol] + Rosuvastatin [extracellular]
